Ubiquinone biosynthesis in Paraburkholderia xenovorans (strain LB400)

Class: Cofactor biosynthesis

Member: 3-demethoxyubiquinol 3-hydroxylase, gene coq7 (Bxeno_A3919), UniProt Q13TY2, EC 1.14.99.60
  a 5-methoxy-2-methyl-3-(all-trans-polyprenyl)benzene-1,4-diol + AH2 + O2 = a 3-demethylubiquinol + A + H2O [RHEA:50908]
  Cofactors: Fe cation
  Location: Cell membrane; Peripheral membrane protein
  Function: Catalyzes the hydroxylation of 2-nonaprenyl-3-methyl-6-methoxy-1,4-benzoquinol during ubiquinone biosynthesis.
  Evidence for the pathway: by sequence model
Member: 4-hydroxybenzoate octaprenyltransferase, gene ubiA (Bxeno_A0478), UniProt Q145H3, EC 2.5.1.39
  all-trans-octaprenyl diphosphate + 4-hydroxybenzoate = 4-hydroxy-3-(all-trans-octaprenyl)benzoate + diphosphate [RHEA:27782]
  Cofactors: Mg(2+)
  Location: Cell inner membrane; Multi-pass membrane protein
  Function: Catalyzes the prenylation of para-hydroxybenzoate (PHB) with an all-trans polyprenyl group. Mediates the second step in the final reaction sequence of ubiquinone-8 (UQ-8) biosynthesis, which is the condensation of the polyisoprenoid side chain with PHB, generating the first membrane-bound Q intermediate 3-octaprenyl-4-hydroxybenzoate.
  Evidence for the pathway: by sequence model
Member: Probable chorismate pyruvate-lyase, gene ubiC (Bxeno_A1120), UniProt Q142T1, EC 4.1.3.40
  chorismate = 4-hydroxybenzoate + pyruvate [RHEA:16505]
  Location: Cytoplasm
  Function: Removes the pyruvyl group from chorismate, with concomitant aromatization of the ring, to provide 4-hydroxybenzoate (4HB) for the ubiquinone pathway.
  Evidence for the pathway: by sequence model
Member: 3-octaprenyl-4-hydroxybenzoate carboxy-lyase, gene ubiD (Bxeno_A3519), UniProt Q13V32, EC 4.1.1.98
  a 4-hydroxy-3-(all-trans-polyprenyl)benzoate + H(+) = a 2-(all-trans-polyprenyl)phenol + CO2 [RHEA:41680]
  Cofactors: prenylated FMN, Mn(2+)
  Location: Cell membrane; Peripheral membrane protein
  Function: Catalyzes the decarboxylation of 3-octaprenyl-4-hydroxy benzoate to 2-octaprenylphenol, an intermediate step in ubiquinone biosynthesis.
  Evidence for the pathway: by sequence model
Member: Ubiquinone/menaquinone biosynthesis C-methyltransferase UbiE, gene ubiE (Bxeno_A0411), UniProt Q145P0, EC 2.1.1.163, 2.1.1.201
  a 2-demethylmenaquinol + S-adenosyl-L-methionine = a menaquinol + S-adenosyl-L-homocysteine + H(+) [RHEA:42640]
  a 2-methoxy-6-(all-trans-polyprenyl)benzene-1,4-diol + S-adenosyl-L-methionine = a 5-methoxy-2-methyl-3-(all-trans-polyprenyl)benzene-1,4-diol + S-adenosyl-L-homocysteine + H(+) [RHEA:28286]
  Evidence for the pathway: by sequence model
Member: Ubiquinone biosynthesis O-methyltransferase, gene ubiG (Bxeno_A3437), UniProt Q13VB4, EC 2.1.1.222, 2.1.1.64
  a 3-demethylubiquinol + S-adenosyl-L-methionine = a ubiquinol + S-adenosyl-L-homocysteine + H(+) [RHEA:44380]
  a 3-(all-trans-polyprenyl)benzene-1,2-diol + S-adenosyl-L-methionine = a 2-methoxy-6-(all-trans-polyprenyl)phenol + S-adenosyl-L-homocysteine + H(+) [RHEA:31411]
  Evidence for the pathway: by sequence model
Regulator: Probable protein kinase UbiB, gene ubiB (Bxeno_A0414), UniProt Q145N7, EC 2.7.-.-
  Location: Cell inner membrane; Single-pass membrane protein
  Function: Is probably a protein kinase regulator of UbiI activity which is involved in aerobic coenzyme Q (ubiquinone) biosynthesis.
